Kinetic measurements of one enzymatic reaction
Saccharomyces cerevisiae: trans-aconitate 3-methyltransferase (EC 2.1.1.145).
  forward direction; rate law Michaelis-Menten; recombinant; pH 7, 30 °C; concentration(S-Adenosyl-L-methionine) 1e-05 M, Vmax 6.033e-07 mol s^-1 g^-1, concentration(unknown compound) 0.0008 mg/ml, Vmax/Km(2-(1-Methylethylidine)succinate) 0.0315 l g^-1 s^-1, concentration(2-(1-Methylethylidine)succinate) 0 to 0.001 M, Km(2-(1-Methylethylidine)succinate) 1.9e-05 M
Also curated for: Saccharomyces cerevisiae EC 2.1.1.145 trans-aconitate 3-methyltransferase (PMID 15147181).

Reaction: S-Adenosyl-L-methionine + 2-(1-Methylethylidine)succinate <-> Unknown + S-Adenosyl-L-homocysteine (SABIO-RK)
MetaNetX Reaction: MNXR172904